Guanine nucleotide-binding protein subunit alpha-13 (gene GNA13, UniProt Q14344, HMDBP11478, locus 17q24.3); also called G alpha-13, G-protein subunit alpha-13

Organism: Homo sapiens
Location: Lipid-anchor; Melanosome; Membrane
General function: Involved in signal transducer activity
Specific function: Guanine nucleotide-binding proteins (G proteins) are involved as modulators or transducers in various transmembrane signaling systems
Domains: G-alpha (PF00503)

Associated metabolites:
Guanosine triphosphate; Guanosine diphosphate; Guanosine monophosphate

Gene Ontology:
Function: guanyl nucleotide binding; guanyl ribonucleotide binding; gtp binding; binding; nucleotide binding; purine nucleotide binding; molecular transducer activity; signal transducer activity
Process: biological regulation; regulation of biological process; regulation of cellular process; signal transduction; signaling; signaling pathway; cell surface receptor linked signaling pathway; g-protein coupled receptor protein signaling pathway

References:
PMID 14702039, PMID 15489334, PMID 17081065, PMID 10747909, PMID 7791744, PMID 12399457, PMID 15339924, PMID 16202387